Tub (MGI:MGI:2651573)
Organism: Mus musculus
Type: Gene Ontology causal activity model

Annotated activities:
- Tub has G protein-coupled receptor binding [sequence orthology: PMID 28154160]
- Tub has intraciliary transport particle A binding [sequence orthology: PMID 28154160]
- Tub acts causally upstream of or within retina development in camera-type eye [mutant phenotype: PMID 21052544]
- Tub acts causally upstream of or within photoreceptor cell maintenance [mutant phenotype: PMID 10629044]
- Tub acts causally upstream of or within intraciliary transport [sequence orthology: PMID 28154160]
- Tub acts causally upstream of or within sensory perception of sound [mutant phenotype: PMID 11925566]
- Tub acts causally upstream of or within regulation of G protein-coupled receptor signaling pathway [mutant phenotype: PMID 28154160]
- Tub acts causally upstream of or within protein localization to photoreceptor outer segment (occurs in retina; input Opn1sw) [mutant phenotype: PMID 23351594]
- Tub acts causally upstream of or within phagocytosis, recognition [direct assay: PMID 20978472]
- Tub acts causally upstream of or within protein localization to photoreceptor outer segment (occurs in retina; input Opn1mw) [mutant phenotype: PMID 23351594]
- Tub acts causally upstream of or within receptor localization to non-motile cilium (occurs in arcuate nucleus; primary input Npy2r) [mutant phenotype: PMID 24316073]
- Tub acts causally upstream of or within protein localization to photoreceptor outer segment (occurs in retina; input Rho) [mutant phenotype: PMID 23351594]
- Tub acts causally upstream of or within protein localization to cilium (input Sstr3) [mutant phenotype: PMID 28154160]
- Tub acts causally upstream of or within protein localization to cilium (input Npy2r) [mutant phenotype: PMID 28154160]
- Tub acts causally upstream of or within receptor localization to non-motile cilium (occurs in brain; occurs in neuron; input Sstr3) [mutant phenotype: PMID 23351594]
- Tub acts causally upstream of or within receptor localization to non-motile cilium (occurs in neuron; occurs in brain; input Mchr1) [mutant phenotype: PMID 23351594]
- Tub acts causally upstream of or within protein localization to cilium (input Mchr1) [mutant phenotype: PMID 28154160]
- Tub has protein-containing complex binding [sequence orthology: GO_REF:0000008]
Other statements:
- Tub (located in cilium) [sequence orthology: PMID 28154160]
- Tub (located in cytoplasm) [sequence orthology: PMID 28154160]
- Tub (located in cytosol) [mutant phenotype: PMID 11925566]
- Tub (located in extracellular region) [direct assay: PMID 19695251]
- Tub (located in nucleus) [sequence orthology: PMID 28154160]